Curated chemical-gene interactions, Comparative Toxicogenomics Database
Organism: Mus musculus

Interactions in context:
- the compound inhibits the reaction [Metformin inhibits the reaction [lipopolysaccharide, E coli O55-B5 results in increased expression of IL6 protein]] (PMID 29859833)
- the compound inhibits the reaction [Metformin inhibits the reaction [lipopolysaccharide, E coli O55-B5 results in increased phosphorylation of RPS6KB1 protein]] (PMID 29859833)

Effects on cell and tissue processes:
- the compound inhibits the reaction [Metformin inhibits the reaction [lipopolysaccharide, E coli O55-B5 results in increased leukocyte migration involved in inflammatory response]], in Lung (PMID 29859833)

Compound: 3-benzyl-5-((2-nitrophenoxy)methyl)dihydrofuran-2(3H)-one (MeSH C553471)
